L-rhamnose metabolism in Gillisella ampelina (strain ATCC BAA-846 / DSM 112012 / S4) (Agrobacterium vitis)

Class: Carbohydrate metabolism

Member: L-rhamnose mutarotase, gene rhaM (Avi_6270), UniProt B9K2Z2, EC 5.1.3.32
  alpha-L-rhamnose = beta-L-rhamnose [RHEA:25584]
  Location: Cytoplasm
  Evidence for the pathway: by sequence model
